MNXR161133: Phospholipid: diacylglycerol acyltransferase (20:5(5Z,8Z,11Z,14Z,17Z)/20:5(5Z,8Z,11Z,14Z,17Z)/18:3(6Z,9Z,12Z))

Reaction: 1,2-Diacyl-sn-glycerol(20:5(5Z,8Z,11Z,14Z,17Z)/20:5(5Z,8Z,11Z,14Z,17Z)) (MNXM1091561) + Phosphatidylcholine(16:0/18:3(6Z,9Z,12Z)) (MNXM1093724) = 1-16:0-2-lysophosphatidylcholine (MNXM1091649) + Triacylglycerol (20:5(5Z,8Z,11Z,14Z,17Z)/20:5(5Z,8Z,11Z,14Z,17Z)/18:3(6Z,9Z,12Z)) (MNXM1094230)
Not balanced or not checked.
Compounds:
- 1,2-Diacyl-sn-glycerol(20:5(5Z,8Z,11Z,14Z,17Z)/20:5(5Z,8Z,11Z,14Z,17Z)) (MNXM1091561; biggM:12dgr205n3)
- Phosphatidylcholine(16:0/18:3(6Z,9Z,12Z)) (MNXM1093724; biggM:pc160183n6)
- 1-16:0-2-lysophosphatidylcholine (MNXM1091649; biggM:1agpc160)
- Triacylglycerol (20:5(5Z,8Z,11Z,14Z,17Z)/20:5(5Z,8Z,11Z,14Z,17Z)/18:3(6Z,9Z,12Z)) (MNXM1094230; biggM:tag205n3205n3183n6)

The same reaction in each source database:
- BiGG PLDAGAT_EPA_EPA_GLNA_PC_2_c (Phospholipid: diacylglycerol acyltransferase (20:5(5Z,8Z,11Z,14Z,17Z)/20:5(5Z,8Z,11Z,14Z,17Z)/18:3(6Z,9Z,12Z))): 1-16:0-2-lysophosphatidylcholine + Triacylglycerol (20:5(5Z,8Z,11Z,14Z,17Z)/20:5(5Z,8Z,11Z,14Z,17Z)/18:3(6Z,9Z,12Z)) = 1,2-Diacyl-sn-glycerol(20:5(5Z,8Z,11Z,14Z,17Z)/20:5(5Z,8Z,11Z,14Z,17Z)) + Phosphatidylcholine(16:0/18:3(6Z,9Z,12Z))
